excinuclease ABC subunit B
KEGG ortholog K03702
Symbol: uvrB

[Pathways]
- Nucleotide excision repair (map03420)

[Functional classification]
- KEGG Orthology (KO) > Brite Hierarchies > Protein families: genetic information processing > DNA repair and recombination proteins
- DNA repair and recombination proteins > Prokaryotic type > SSBR (single strand breaks repair) > NER (nucleotide excision repair) > GGR (global genome repair) factors
- DNA repair and recombination proteins > Prokaryotic type > DSBR (double strand breaks repair) > NHEJ (non-homologous end-joining) > SHDIR (short-homology-dependent illegitimate recombination) > Supressor

[Genes in model organisms]
- Escherichia coli K-12 MG1655: uvrB
- Bacillus subtilis subsp. subtilis 168: uvrB
- Mycobacterium tuberculosis H37Rv: uvrB
- Pseudomonas aeruginosa PAO1: uvrB
- Synechocystis sp. PCC 6803: uvrB

[Cross-references]
- COG: COG0556

[References]
- Theis K et al. The nucleotide excision repair protein UvrB, a helicase-like enzyme with a catch. Mutat Res 460:277-300 (2000) doi:10.1016/S0921-8777(00)00032-X
- Verhoeven EE et al. The presence of two UvrB subunits in the UvrAB complex ensures damage detection in both DNA strands. EMBO J 21:4196-205 (2002) doi:10.1093/emboj/cdf396
